1-18:1-2-16:0-digalactosyldiacylglycerol (cpd25069) in ModelSEED biochemistry

formula C49H90O15, charge 0, mass 918.0; SMILES CCCCCCCC/C=C\CCCCCCCC(=O)OC[C@H](CO[C@@H]1O[C@H](CO[C@@H]2O[C@H](CO)[C@H](O)[C@H](O)[C@H]2O)[C@H](O)[C@H](O)[C@H]1O)OC(=O)CCCCCCCCCCCCCCC; InChIKey URPVRQMPLAUDPR-KTIOJHCCSA-N

Synonyms: 18:1-16:0-DGDG

MetaCyc CPD-8160

Formed in:
- UDP-galactose + 1-(9Z-octadecenoyl)-2-hexadecanoyl-3-O-beta-D-galactosyl-sn-glycerol <=> UDP + H+ + 1-18:1-2-16:0-digalactosyldiacylglycerol (rxn22688, EC 2.4.1.241)
- 1-18:1-2-16:0-digalactosyldiacylglycerol [inside] <=> 1-18:1-2-16:0-digalactosyldiacylglycerol [outside] (rxn31909)
- 1-(9Z-octadecenoyl)-2-hexadecanoyl-3-O-beta-D-galactosyl-sn-glycerol + UDP-D-galactopyranose <=> UDP + H+ + 1-18:1-2-16:0-digalactosyldiacylglycerol (rxn37715, EC 2.4.1.241)
- UDP-galactose + H+ + 1-(9Z-octadecenoyl)-2-(7Z-hexadecenoyl)-3-O-beta-D-galactosyl-sn-glycerol, <=> UDP + 1-18:1-2-16:0-digalactosyldiacylglycerol (rxn38916, EC 2.4.1.241)
- UDP-galactose + 9 H+ + 1-(9Z,12Z,15Z-octadecatrienoyl)-2-(7Z,10Z,13Z-hexadecatrienoyl)-3-O-beta-D-galactosyl-sn-glycerol => UDP + 1-18:1-2-16:0-digalactosyldiacylglycerol (rxn38926, EC 2.4.1.241)
- UDP-galactose + H+ + 1-(9Z,12Z-octadecadienoyl)-2-hexadecanoyl-3-O-beta-D-galactosyl-sn-glycerol <=> UDP + 1-18:1-2-16:0-digalactosyldiacylglycerol (rxn38931, EC 2.4.1.241)
- UDP-galactose + 3 H+ + 1-(9Z,12Z,15Z-octadecatrienoyl)-2-hexadecanoyl-3-O-beta-D-galactosyl-sn-glycerol <=> UDP + 1-18:1-2-16:0-digalactosyldiacylglycerol (rxn38935, EC 2.4.1.241)
- UDP-galactose + 3 H+ + 1-(9Z,12Z-octadecadienoyl)-2-(7Z-hexadecenoyl)-3-O-beta-D-galactosyl-sn-glycerol <=> UDP + 1-18:1-2-16:0-digalactosyldiacylglycerol (rxn38939, EC 2.4.1.241)
- UDP-galactose + 3 H+ + 1-(9Z-octadecenoyl)-2-(7Z,10Z-hexadecadienoyl)-3-O-beta-D-galactosyl-sn-glycerol <=> UDP + 1-18:1-2-16:0-digalactosyldiacylglycerol (rxn38949, EC 2.4.1.241)
Consumed in:
- 1-18:1-2-16:0-digalactosyldiacylglycerol <=> 2 H+ + 1-18:2-2-16:0-digalactosyldiacylglycerol (rxn24859, EC 1.14.99.-)
- UDP + 1-18:1-2-16:0-digalactosyldiacylglycerol => UDP-galactose + 5 H+ + 1-(9Z,12Z-octadecadienoyl)-2-(7Z,10Z-hexadecadienoyl)-3-O-beta-D-galactosyl-sn-glycerol (rxn38921, EC 2.4.1.241)
- UDP + 1-18:1-2-16:0-digalactosyldiacylglycerol => UDP-galactose + 5 H+ + 1-(9Z,12Z,15Z-octadecatrienoyl)-2-(7Z-hexadecenoyl)-3-O-beta-D-galactosyl-sn-glycerol (rxn38944, EC 2.4.1.241)
- UDP + 1-18:1-2-16:0-digalactosyldiacylglycerol => UDP-galactose + 7 H+ + 1-(9Z,12Z,15Z-octadecatrienoyl)-2-(7Z,10Z-hexadecadienoyl)-3-O-beta-D-galactosyl-sn-glycerol (rxn38954, EC 2.4.1.241)
- UDP + 1-18:1-2-16:0-digalactosyldiacylglycerol => UDP-galactose + 5 H+ + 1-(9Z-octadecenoyl)-2-(7Z,10Z,13Z-hexadecatrienoyl)-3-O-beta-D-galactosyl-sn-glycerol (rxn38959, EC 2.4.1.241)
- UDP + 1-18:1-2-16:0-digalactosyldiacylglycerol => UDP-galactose + 7 H+ + 1-(9Z,12Z-octadecadienoyl)-2-(7Z,10Z,13Z-hexadecatrienoyl)-3-O-beta-D-galactosyl-sn-glycerol (rxn38964, EC 2.4.1.241)
- O2 + 2 H+ + 1-18:1-2-16:0-digalactosyldiacylglycerol + 2 Reduced-ferredoxins <=> 2 H2O + 1-18:2-2-16:0-digalactosyldiacylglycerol + 2 Oxidized-ferredoxins (rxn43676)